Transport reactions in an unnamed organism (part 2 of 3)
Subsystem of iRhto1108C (BioModels MODEL2408140001), a genome-scale metabolic model of an unnamed organism. It holds 643 reactions and 180 genes.
The model assigns no subsystems; reactions are grouped by the KEGG pathway of their KEGG reaction, so a group may be only a fragment of its pathway.

reaction | equation | compartment | EC | gene rule | PMID
CO2 transport | carbon dioxide [nucleus] <-> carbon dioxide [cytoplasm] | several | - | - | -
CO2 transport | carbon dioxide [cytoplasm] <-> carbon dioxide [peroxisome] | several | - | - | -
CO2 transport | carbon dioxide [cytoplasm] <-> carbon dioxide [mitochondrion] | several | - | - | -
CO2 transport | carbon dioxide [cytoplasm] <-> carbon dioxide [extracellular] | several | - | - | -
coenzyme A transport | coenzyme A [cytoplasm] <-> coenzyme A [endoplasmic reticulum] | several | - | - | -
coenzyme A transport | coenzyme A [cytoplasm] <-> coenzyme A [nucleus] | several | - | - | -
coenzyme A transport | coenzyme A [peroxisome] <-> coenzyme A [cytoplasm] | several | - | - | -
D-arabinose transport | D-arabinose [extracellular] <-> D-arabinose [cytoplasm] | several | - | - | -
D-erythrose 4-phosphate transport | D-erythrose 4-phosphate [cytoplasm] <-> D-erythrose 4-phosphate [mitochondrion] | several | - | - | -
D-glucosamine 6-phosphate uniport | alpha-D-glucosamine 6-phosphate [extracellular] <-> alpha-D-glucosamine 6-phosphate [cytoplasm] | several | - | - | -
D-sorbitol transport | D-glucitol [extracellular] <-> D-glucitol [cytoplasm] | several | - | - | -
D-xylose transport | D-xylose [extracellular] <-> D-xylose [cytoplasm] | several | - | - | -
dADP transport | dADP [cytoplasm] <-> dADP [nucleus] | several | - | - | -
dCDP transport | dCDP [cytoplasm] <-> dCDP [nucleus] | several | - | - | -
deamino-NAD+ diffusion | deamido-NAD(+) [cytoplasm] <-> deamido-NAD(+) [nucleus] | several | - | - | -
deoxyadenosine transport | 2'-deoxyadenosine [extracellular] -> 2'-deoxyadenosine [cytoplasm] | several | - | - | -
deoxycytidine transport | deoxycytidine [extracellular] -> deoxycytidine [cytoplasm] | several | - | - | -
deoxyguanosine transport | 2'-deoxyguanosine [extracellular] -> 2'-deoxyguanosine [cytoplasm] | several | - | - | -
deoxyinosine transport | 2'-deoxyinosine [extracellular] -> 2'-deoxyinosine [cytoplasm] | several | - | - | -
deoxyuridine transport | 2'-deoxyuridine [extracellular] -> 2'-deoxyuridine [cytoplasm] | several | - | - | -
dGDP transport | dGDP [cytoplasm] <-> dGDP [nucleus] | several | - | - | -
dhnpt transport | 7,8-dihydroneopterin [cytoplasm] <-> 7,8-dihydroneopterin [mitochondrion] | several | - | - | -
dihydrofolate transport | dihydrofolic acid [cytoplasm] <-> dihydrofolic acid [mitochondrion] | several | - | - | -
dihydropteroate transport | 7,8-dihydropteroate [cytoplasm] <-> 7,8-dihydropteroate [mitochondrion] | several | - | - | -
dihydroxyacetone phosphate transport | dihydroxyacetone phosphate [mitochondrion] <-> dihydroxyacetone phosphate [cytoplasm] | several | - | - | -
dihydroxyacetone phosphate transport | dihydroxyacetone phosphate [cytoplasm] <-> dihydroxyacetone phosphate [endoplasmic reticulum membrane] | several | - | - | -
dihydroxyacetone phosphate transport, cytoplasm-lipid particle | dihydroxyacetone phosphate [cytoplasm] <-> dihydroxyacetone phosphate [lipid particle] | several | - | - | -
dihydroxyacetone phosphate transport | dihydroxyacetone phosphate [cytoplasm] <-> dihydroxyacetone phosphate [peroxisome] | several | - | - | -
diphosphate transport | diphosphate [cytoplasm] <-> diphosphate [peroxisome] | several | - | - | -
dolichol phosphate transport | dolichyl phosphate [cytoplasm] <-> dolichyl phosphate [endoplasmic reticulum] | several | - | - | -
dTTP uniport | dTTP [extracellular] <-> dTTP [cytoplasm] | several | - | - | -
dUDP diffusion | dUDP [cytoplasm] <-> dUDP [nucleus] | several | - | - | -
dUMP transport | dUMP [cytoplasm] <-> dUMP [nucleus] | several | - | - | -
ergosterol transport | ergosterol [endoplasmic reticulum] <-> ergosterol [cytoplasm] | several | - | - | -
ergosterol transport | ergosterol [cytoplasm] <-> ergosterol [lipid particle] | several | - | - | -
ergosterol transport | ergosterol [cytoplasm] <-> ergosterol [cell envelope] | several | - | - | -
ergosterol transport | ergosterol [cytoplasm] <-> ergosterol [endoplasmic reticulum membrane] | several | - | - | -
ergosterol transport | ergosterol [extracellular] <-> ergosterol [cytoplasm] | several | - | SNQ2 | -
ethanol transport | ethanol [cytoplasm] <-> ethanol [extracellular] | several | - | - | -
ethanol transport | ethanol [cytoplasm] <-> ethanol [mitochondrion] | several | - | - | -
myristate (n-C14:0) transport | myristate [extracellular] <-> myristate [cytoplasm] | several | - | FAT1 and FAA1 | -
fatty acid transport | myristate [cytoplasm] <-> myristate [peroxisome] | several | - | SPONT or PEX11 | -
myristate transport | myristate [cytoplasm] <-> myristate [endoplasmic reticulum membrane] | several | - | - | -
myristate transport | myristate [endoplasmic reticulum membrane] <-> myristate [lipid particle] | several | - | - | -
formate transport | formate [mitochondrion] -> formate [cytoplasm] | several | - | unknown gene | -
formate transport | formate [extracellular] <-> formate [cytoplasm] | several | - | - | -
formate transport | fumarate [extracellular] <-> fumarate [cytoplasm] | several | - | - | -
GDP transport | GDP [Golgi] <-> GDP [cytoplasm] | several | - | - | -
GDP transport | GDP [cytoplasm] <-> GDP [nucleus] | several | - | - | -
glycerol-3-phosphate shuttle | glycerol 3-phosphate [cytoplasm] <-> glycerol 3-phosphate [mitochondrion] | several | - | - | -
glycerol 3-phosphate transport | glycerol 3-phosphate [mitochondrion] <-> glycerol 3-phosphate [mitochondrial membrane] | several | - | - | -
glycoaldehyde transport | glycolaldehyde [extracellular] <-> glycolaldehyde [cytoplasm] | several | - | - | -
glycoaldehyde transport | glycolaldehyde [cytoplasm] <-> glycolaldehyde [mitochondrion] | several | - | - | -
glyoxylate transport | glyoxylate [cytoplasm] <-> glyoxylate [extracellular] | several | - | - | -
glyoxylate transport | glyoxylate [cytoplasm] <-> glyoxylate [peroxisome] | several | - | - | -
guanosine transport | guanosine [extracellular] -> guanosine [cytoplasm] | several | - | - | -
guanosine transport | guanosine [cytoplasm] -> guanosine [mitochondrion] | several | - | - | -
H+ diffusion | H+ [extracellular] -> H+ [cytoplasm] | several | - | - | -
H+ diffusion | H+ [cytoplasm] <-> H+ [endoplasmic reticulum] | several | - | - | -
H+ diffusion | H+ [cytoplasm] <-> H+ [Golgi] | several | - | - | -
H+ diffusion | H+ [cytoplasm] <-> H+ [lipid particle] | several | - | - | -
H+ diffusion | H+ [cytoplasm] <-> H+ [nucleus] | several | - | - | -
H+ diffusion | H+ [cytoplasm] <-> H+ [peroxisome] | several | - | - | -
H+ diffusion | H+ [vacuole] -> H+ [cytoplasm] | several | - | - | -
hexadecanoate (n-C16:0) transport | palmitate [extracellular] <-> palmitate [cytoplasm] | several | - | FAT1 and FAA1 | -
palmitate transport | palmitate [cytoplasm] <-> palmitate [endoplasmic reticulum membrane] | several | - | - | -
hexadecanoate (n-C16:0) transport, cytoplasm-lipid particle | palmitate [cytoplasm] <-> palmitate [lipid particle] | several | - | - | -
palmitate transport | palmitate [cell envelope] <-> palmitate [cytoplasm] | several | - | - | -
palmitate transport | palmitate [mitochondrial membrane] <-> palmitate [cytoplasm] | several | - | - | -
hexadecenoate (n-C16:1) transport | palmitoleate [extracellular] <-> palmitoleate [cytoplasm] | several | - | FAT1 and FAA1 | -
palmitoleate transport | palmitoleate [cytoplasm] <-> palmitoleate [endoplasmic reticulum membrane] | several | - | - | -
hexadecenoate (n-C16:1) transport, cytoplasm-lipid particle | palmitoleate [cytoplasm] <-> palmitoleate [lipid particle] | several | - | - | -
palmitoleate transport | palmitoleate [cell envelope] <-> palmitoleate [cytoplasm] | several | - | - | -
L-histidine transport | L-histidine [cytoplasm] -> L-histidine [mitochondrion] | several | - | - | -
hydrogen peroxide transport | hydrogen peroxide [cytoplasm] <-> hydrogen peroxide [nucleus] | several | - | - | -
hydroxymethylglutaryl-CoA transport | 3-hydroxy-3-methylglutaryl-CoA [cytoplasm] <-> 3-hydroxy-3-methylglutaryl-CoA [mitochondrion] | several | - | - | -
hypoxanthine transport | hypoxanthine [extracellular] <-> hypoxanthine [cytoplasm] | several | - | - | -
indole-3-acetaldehyde transport | indol-3-ylacetaldehyde [cytoplasm] <-> indol-3-ylacetaldehyde [mitochondrion] | several | - | - | -
indole-3-acetaldehyde transport | indol-3-ylacetaldehyde [cytoplasm] <-> indol-3-ylacetaldehyde [extracellular] | several | - | - | -
indole-3-acetate transport | indole-3-acetate [cytoplasm] <-> indole-3-acetate [mitochondrion] | several | - | - | -
inosine transport | inosine [extracellular] -> inosine [cytoplasm] | several | - | - | -
inositol hexakisphosphate transport | myo-inositol hexakisphosphate [cytoplasm] <-> myo-inositol hexakisphosphate [nucleus] | several | - | - | -
isoamyl alcohol transport | isoamylol [cytoplasm] <-> isoamylol [extracellular] | several | - | - | -
isoamyl alcohol transport | isoamylol [cytoplasm] <-> isoamylol [mitochondrion] | several | - | - | -
isobutyl alcohol transport | isobutanol [cytoplasm] <-> isobutanol [extracellular] | several | - | - | -
isobutyl alcohol transport | isobutanol [cytoplasm] <-> isobutanol [mitochondrion] | several | - | - | -
L-alanine transport | L-alanine [mitochondrion] -> L-alanine [cytoplasm] | several | - | - | -
L-arabinitol transport | L-arabinitol [extracellular] <-> L-arabinitol [cytoplasm] | several | - | - | -
L-arabinoase transport | L-arabinose [extracellular] <-> L-arabinose [cytoplasm] | several | - | - | -
L-carnitine transport | (R)-carnitine [mitochondrion] -> (R)-carnitine [cytoplasm] | several | - | CRC1 | -
L-erythro-4-hydroxyglutamate transport | erythro-4-hydroxy-L-glutamic acid [cytoplasm] <-> erythro-4-hydroxy-L-glutamic acid [mitochondrion] | several | - | - | -
L-erythro-4-hydroxyglutamate transport | erythro-4-hydroxy-L-glutamic acid [cytoplasm] <-> erythro-4-hydroxy-L-glutamic acid [peroxisome] | several | - | - | -
L-homoserine transport | L-homoserine [extracellular] <-> L-homoserine [cytoplasm] | several | - | - | -
L-isoleucine transport | L-isoleucine [mitochondrion] -> L-isoleucine [cytoplasm] | several | - | - | -
L-isoleucine transport | L-isoleucine [cytoplasm] -> L-isoleucine [vacuole] | several | - | ATG22 | -
L-isoleucine transport | H+ [vacuole] + L-isoleucine [vacuole] -> H+ [cytoplasm] + L-isoleucine [cytoplasm] | several | - | AVT3 | - Closed in the default model.
L-isoleucine transport | H+ [vacuole] + L-isoleucine [cytoplasm] -> H+ [cytoplasm] + L-isoleucine [vacuole] | several | - | AVT1 | -
L-sorbitol transport | L-glucitol [extracellular] <-> L-glucitol [cytoplasm] | several | - | - | -
L-sorbose transport | L-sorbose [extracellular] <-> L-sorbose [cytoplasm] | several | - | - | -
mannan transport | Mannan [cytoplasm] <-> Mannan [endoplasmic reticulum] | several | - | - | -
methionine transport | L-methionine [mitochondrion] -> L-methionine [cytoplasm] | several | - | - | -
NADPH transport | NADPH [cytoplasm] <-> NADPH [endoplasmic reticulum] | several | - | - | -
NH3 transport | ammonium [cytoplasm] <-> ammonium [mitochondrion] | several | - | - | -
nicotinamide diffusion | nicotinamide [cytoplasm] <-> nicotinamide [nucleus] | several | - | - | -
NMN transport | NMN [extracellular] -> NMN [cytoplasm] | several | - | - | -
NMN transport | NMN [cytoplasm] <-> NMN [nucleus] | several | - | - | -
NMN transport | NMN [cytoplasm] <-> NMN [peroxisome] | several | - | - | -
O2 transport | oxygen [cytoplasm] <-> oxygen [endoplasmic reticulum] | several | - | - | -
O2 transport | oxygen [cytoplasm] <-> oxygen [mitochondrion] | several | - | - | -
O2 transport | oxygen [extracellular] <-> oxygen [cytoplasm] | several | - | - | -
O2 transport | oxygen [cytoplasm] <-> oxygen [peroxisome] | several | - | - | -
octadecanoate (n-C18:0) transport | stearate [extracellular] <-> stearate [cytoplasm] | several | - | FAT1 and FAA1 | -
stearate transport | stearate [cytoplasm] <-> stearate [endoplasmic reticulum membrane] | several | - | - | -
octadecanoate (n-C18:0) transport, cytoplasm-lipid particle | stearate [cytoplasm] <-> stearate [lipid particle] | several | - | - | -
stearate transport | stearate [cell envelope] <-> stearate [cytoplasm] | several | - | - | -
stearate transport | stearate [mitochondrial membrane] <-> stearate [cytoplasm] | several | - | - | -
oxaloacetate transport | oxaloacetate [cytoplasm] <-> oxaloacetate [extracellular] | several | 5.3.2.2 | - | -
oxidized glutathione uniport | glutathione disulfide [extracellular] -> glutathione disulfide [cytoplasm] | several | - | - | -
oxidized thioredoxin transport | TRX1 disulphide [cytoplasm] <-> TRX1 disulphide [peroxisome] | several | - | - | -
palmitoyl-CoA transport | palmitoyl-CoA [cytoplasm] <-> palmitoyl-CoA [endoplasmic reticulum] | several | - | - | -
panthetheine 4'-phosphate transport | pantetheine 4'-phosphate [cytoplasm] <-> pantetheine 4'-phosphate [mitochondrion] | several | - | - | -
PAP uniport | adenosine 3',5'-bismonophosphate [extracellular] <-> adenosine 3',5'-bismonophosphate [cytoplasm] | several | - | - | -
adenosine 3',5'-bisphosphate transport | adenosine 3',5'-bismonophosphate [cytoplasm] <-> adenosine 3',5'-bismonophosphate [mitochondrion] | several | - | - | -
phenylacetaldehyde transport | phenylacetaldehyde [cytoplasm] <-> phenylacetaldehyde [extracellular] | several | - | - | -
phenylacetaldehyde transport | phenylacetaldehyde [cytoplasm] <-> phenylacetaldehyde [mitochondrion] | several | - | - | -
phosphate transport | phosphate [cytoplasm] <-> phosphate [vacuole] | several | - | SPONT or PHO91,PHO87 or PHO91,PHO87 | -
protoporphyrinogen IX transport | protoporphyrinogen [cytoplasm] <-> protoporphyrinogen [mitochondrion] | several | - | - | -
PRPP transport | PRPP [cytoplasm] <-> PRPP [mitochondrion] | several | - | - | -
pyrophosphate transport | diphosphate [cytoplasm] <-> diphosphate [mitochondrion] | several | - | - | -
quinolinate transport | quinolinate [cytoplasm] <-> quinolinate [mitochondrion] | several | - | - | -
reduced thioredoxin transport | TRX1 [cytoplasm] <-> TRX1 [peroxisome] | several | - | - | -
riboflavin transport | riboflavin [cytoplasm] -> riboflavin [mitochondrion] | several | - | - | -
ribose transporter | D-ribose [extracellular] -> D-ribose [cytoplasm] | several | - | - | -
S-adenosyl-L-homocysteine transport | S-adenosyl-L-homocysteine [cytoplasm] <-> S-adenosyl-L-homocysteine [mitochondrion] | several | - | - | -
squalene transport | squalene [cytoplasm] <-> squalene [endoplasmic reticulum] | several | - | - | -
squalene-2,3-epoxide transport | (S)-2,3-epoxysqualene [endoplasmic reticulum] <-> (S)-2,3-epoxysqualene [cytoplasm] | several | - | - | -
succinate transport | succinate [extracellular] <-> succinate [cytoplasm] | several | - | - | -
succinate transport | phosphate [mitochondrion] + succinate [cytoplasm] -> phosphate [cytoplasm] + succinate [mitochondrion] | several | - | DIC1 | -
succinate-fumarate transport | fumarate [mitochondrion] + succinate [cytoplasm] -> fumarate [cytoplasm] + succinate [mitochondrion] | several | - | SFC1 | -
thymidine transport | thymidine [extracellular] -> thymidine [cytoplasm] | several | - | - | -
trehalose transporter | H+ [cytoplasm] + trehalose [cytoplasm] <-> H+ [extracellular] + trehalose [extracellular] | several | - | MAL11 | -
trehalose transport | trehalose [cytoplasm] <-> trehalose [vacuole] | several | - | - | -
tryptophan transport | L-tryptophan [cytoplasm] -> L-tryptophan [mitochondrion] | several | - | - | -
tryptophol transport | tryptophol [cytoplasm] <-> tryptophol [extracellular] | several | - | - | -
tryptophol transport | tryptophol [cytoplasm] <-> tryptophol [mitochondrion] | several | - | - | -
water diffusion | H2O [cytoplasm] <-> H2O [endoplasmic reticulum] | several | - | - | -
water diffusion | H2O [cytoplasm] <-> H2O [Golgi] | several | - | - | -
water diffusion | H2O [cytoplasm] <-> H2O [mitochondrion] | several | - | - | -
water diffusion | H2O [cytoplasm] <-> H2O [nucleus] | several | - | - | -
water diffusion | H2O [cytoplasm] <-> H2O [peroxisome] | several | - | - | -
water diffusion | H2O [cytoplasm] <-> H2O [vacuole] | several | - | - | -
xanthine transport | 9H-xanthine [extracellular] <-> 9H-xanthine [cytoplasm] | several | - | - | -
xanthosine transport | xanthosine [extracellular] -> xanthosine [cytoplasm] | several | - | - | -
xylitol transport | xylitol [extracellular] <-> xylitol [cytoplasm] | several | - | - | -
zymosterol transport | zymosterol [cell envelope] <-> zymosterol [cytoplasm] | several | - | - | -
zymosterol transport | zymosterol [cytoplasm] <-> zymosterol [endoplasmic reticulum membrane] | several | - | - | -
zymosterol transport | zymosterol [endoplasmic reticulum membrane] <-> zymosterol [lipid particle] | several | - | - | -
proton leak | H+ [cytoplasm] -> H+ [mitochondrion] | several | - | - | -
octanoate (n-C8:0) transport | octanoate [extracellular] <-> octanoate [cytoplasm] | several | - | FAT1 and FAA1 | -
fatty acid transport | octanoate [cytoplasm] <-> octanoate [peroxisome] | several | - | SPONT or PEX11 | -
decanoate (n-C10:0) transport | decanoate [extracellular] <-> decanoate [cytoplasm] | several | - | FAT1 and FAA1 | -
fatty acid transport | decanoate [cytoplasm] <-> decanoate [peroxisome] | several | - | SPONT or PEX11 | -
laurate (n-C12:0) transport | laurate [extracellular] <-> laurate [cytoplasm] | several | - | FAT1 and FAA1 | -
fatty acid transport | laurate [cytoplasm] <-> laurate [peroxisome] | several | - | SPONT or PEX11 | -
laurate transport | laurate [cytoplasm] <-> laurate [endoplasmic reticulum membrane] | several | - | - | -
laurate transport | laurate [endoplasmic reticulum membrane] <-> laurate [lipid particle] | several | - | - | -
butyrate (n-C4:0) transport | butyrate [extracellular] <-> butyrate [cytoplasm] | several | - | - | -
butyrate (n-C4:0) transport | butyrate [cytoplasm] <-> butyrate [peroxisome] | several | - | - | -
hexanoate (n-C6:0) transport | hexanoate [extracellular] <-> hexanoate [cytoplasm] | several | - | - | -
hexanoate (n-C6:0) transport | hexanoate [cytoplasm] <-> hexanoate [peroxisome] | several | - | - | -
octadecenoate (n-C18:1) transport | oleate [extracellular] <-> oleate [cytoplasm] | several | - | FAT1 and FAA1 | -
oleate transport | oleate [cytoplasm] <-> oleate [endoplasmic reticulum membrane] | several | - | - | -
octadecenoate (n-C18:1) transport, cytoplasm-lipid particle | oleate [cytoplasm] <-> oleate [lipid particle] | several | - | - | -
oleate transport | oleate [cell envelope] <-> oleate [cytoplasm] | several | - | - | -
fatty acyl-CoA transport via ABC system (C12:0) | ATP [cytoplasm] + lauroyl-CoA [cytoplasm] + H2O [cytoplasm] -> ADP [cytoplasm] + lauroyl-CoA [peroxisome] + H+ [cytoplasm] + phosphate [cytoplasm] | several | - | PXA2 and PXA1 | -
fatty acyl-CoA transport via ABC system (C14:0) | ATP [cytoplasm] + H2O [cytoplasm] + myristoyl-CoA [cytoplasm] -> ADP [cytoplasm] + H+ [cytoplasm] + phosphate [cytoplasm] + myristoyl-CoA [peroxisome] | several | - | PXA2 and PXA1 | -
fatty acyl-CoA transport via ABC system (C16:0) | ATP [cytoplasm] + H2O [cytoplasm] + palmitoyl-CoA [cytoplasm] -> ADP [cytoplasm] + H+ [cytoplasm] + phosphate [cytoplasm] + palmitoyl-CoA [peroxisome] | several | - | PXA2 and PXA1 | -
fatty acyl-CoA transport via ABC system (C16:1) | ATP [cytoplasm] + H2O [cytoplasm] + palmitoleoyl-CoA [cytoplasm] -> ADP [cytoplasm] + H+ [cytoplasm] + palmitoleoyl-CoA [peroxisome] + phosphate [cytoplasm] | several | - | PXA2 and PXA1 | -
fatty acyl-CoA transport via ABC system (C18:0) | ATP [cytoplasm] + H2O [cytoplasm] + stearoyl-CoA [cytoplasm] -> ADP [cytoplasm] + H+ [cytoplasm] + phosphate [cytoplasm] + stearoyl-CoA [peroxisome] | several | - | PXA2 and PXA1 | -
fatty acyl-CoA transport via ABC system (C18:1) | ATP [cytoplasm] + H2O [cytoplasm] + oleoyl-CoA [cytoplasm] -> ADP [cytoplasm] + H+ [cytoplasm] + oleoyl-CoA [peroxisome] + phosphate [cytoplasm] | several | - | PXA2 and PXA1 | -
malonyl-CoA transport | malonyl-CoA [cytoplasm] <-> malonyl-CoA [endoplasmic reticulum membrane] | several | - | - | -
lauroyl-CoA transport | lauroyl-CoA [cytoplasm] <-> lauroyl-CoA [endoplasmic reticulum membrane] | several | - | - | -
myristoyl-CoA transport | myristoyl-CoA [cytoplasm] <-> myristoyl-CoA [endoplasmic reticulum membrane] | several | - | - | -
palmitoyl-CoA transport | palmitoyl-CoA [cytoplasm] <-> palmitoyl-CoA [endoplasmic reticulum membrane] | several | - | - | -
palmitoleoyl-CoA transport | palmitoleoyl-CoA [cytoplasm] <-> palmitoleoyl-CoA [endoplasmic reticulum membrane] | several | - | - | -
stearoyl-CoA transport | stearoyl-CoA [cytoplasm] <-> stearoyl-CoA [endoplasmic reticulum membrane] | several | - | - | -
oleoyl-CoA transport | oleoyl-CoA [cytoplasm] <-> oleoyl-CoA [endoplasmic reticulum membrane] | several | - | - | -
H+ transport | H+ [cytoplasm] <-> H+ [endoplasmic reticulum membrane] | several | - | - | -
H2O transport | H2O [cytoplasm] <-> H2O [endoplasmic reticulum membrane] | several | - | - | -
CO2 transport | carbon dioxide [cytoplasm] <-> carbon dioxide [endoplasmic reticulum membrane] | several | - | - | -
coenzyme A transport | coenzyme A [cytoplasm] <-> coenzyme A [endoplasmic reticulum membrane] | several | - | - | -
NADPH transport | NADPH [cytoplasm] <-> NADPH [endoplasmic reticulum membrane] | several | - | - | -
O2 transport | oxygen [cytoplasm] <-> oxygen [endoplasmic reticulum membrane] | several | - | - | -
NADH transport | NADH [cytoplasm] <-> NADH [endoplasmic reticulum membrane] | several | - | - | -
NAD transport | NAD [cytoplasm] <-> NAD [endoplasmic reticulum membrane] | several | - | - | -
glycerol 3-phosphate transport | glycerol 3-phosphate [cytoplasm] <-> glycerol 3-phosphate [endoplasmic reticulum membrane] | several | - | - | -
diphosphate transport | diphosphate [cytoplasm] <-> diphosphate [endoplasmic reticulum membrane] | several | - | - | -
phosphate transport | phosphate [cytoplasm] <-> phosphate [endoplasmic reticulum membrane] | several | - | - | -
CTP transport | CTP [cytoplasm] <-> CTP [endoplasmic reticulum membrane] | several | - | - | -
CDP transport | CDP [cytoplasm] <-> CDP [endoplasmic reticulum membrane] | several | - | - | -
CMP transport | CMP [cytoplasm] <-> CMP [endoplasmic reticulum membrane] | several | - | - | -
CDP-ethanolamine transport | CDP-ethanolamine [cytoplasm] <-> CDP-ethanolamine [endoplasmic reticulum membrane] | several | - | - | -
CDP-choline transport | CDP-choline [cytoplasm] <-> CDP-choline [endoplasmic reticulum membrane] | several | - | - | -
ATP transport | ATP [cytoplasm] <-> ATP [endoplasmic reticulum membrane] | several | - | - | -
AMP transport | AMP [cytoplasm] <-> AMP [endoplasmic reticulum membrane] | several | - | - | -
S-adenosyl-L-methionine transport | S-adenosyl-L-methionine [cytoplasm] <-> S-adenosyl-L-methionine [endoplasmic reticulum membrane] | several | - | - | -
S-adenosyl-L-homocysteine transport | S-adenosyl-L-homocysteine [cytoplasm] <-> S-adenosyl-L-homocysteine [endoplasmic reticulum membrane] | several | - | - | -
fecosterol transport | fecosterol [cytoplasm] <-> fecosterol [endoplasmic reticulum membrane] | several | - | - | -
fecosterol transport | fecosterol [endoplasmic reticulum membrane] <-> fecosterol [lipid particle] | several | - | - | -
lauroyl-CoA transport, cytoplasm-lipid particle | lauroyl-CoA [cytoplasm] <-> lauroyl-CoA [lipid particle] | several | - | - | -
myristoyl-CoA transport, cytoplasm-lipid particle | myristoyl-CoA [cytoplasm] <-> myristoyl-CoA [lipid particle] | several | - | - | -
palmitoyl-CoA transport, cytoplasm-lipid particle | palmitoyl-CoA [cytoplasm] <-> palmitoyl-CoA [lipid particle] | several | - | - | -
palmitoleoyl-CoA transport, cytoplasm-lipid particle | palmitoleoyl-CoA [cytoplasm] <-> palmitoleoyl-CoA [lipid particle] | several | - | - | -
stearoyl-CoA transport, cytoplasm-lipid particle | stearoyl-CoA [cytoplasm] <-> stearoyl-CoA [lipid particle] | several | - | - | -
oleoyl-CoA transport, cytoplasm-lipid particle | oleoyl-CoA [cytoplasm] <-> oleoyl-CoA [lipid particle] | several | - | - | -
glycerol 3-phosphate transport, cytoplasm-lipid particle | glycerol 3-phosphate [cytoplasm] <-> glycerol 3-phosphate [lipid particle] | several | - | - | -
NADPH transport, cytoplasm-lipid particle | NADPH [cytoplasm] <-> NADPH [lipid particle] | several | - | - | -
ATP transport, cytoplasm-lipid particle | ATP [cytoplasm] <-> ATP [lipid particle] | several | - | - | -
AMP transport, cytoplasm-lipid particle | AMP [cytoplasm] <-> AMP [lipid particle] | several | - | - | -
diphosphate transport, cytoplasm-lipid particle | diphosphate [cytoplasm] <-> diphosphate [lipid particle] | several | - | - | -
H2O transport, cytoplasm-lipid particle | H2O [cytoplasm] <-> H2O [lipid particle] | several | - | - | -
docosanoyl-CoA transport, lipid particle-cytoplasm | docosanoyl-CoA [lipid particle] <-> docosanoyl-CoA [cytoplasm] | several | - | - | -
fatty acyl-CoA transport via ABC system (C22:0) | ATP [cytoplasm] + docosanoyl-CoA [cytoplasm] + H2O [cytoplasm] -> ADP [cytoplasm] + docosanoyl-CoA [peroxisome] + H+ [cytoplasm] + phosphate [cytoplasm] | several | - | PXA2 and PXA1 | -
docosanoyl-CoA transport | docosanoyl-CoA [cytoplasm] <-> docosanoyl-CoA [endoplasmic reticulum membrane] | several | - | - | -
docosanoyl-CoA transport | docosanoyl-CoA [cell envelope] <-> docosanoyl-CoA [cytoplasm] | several | - | - | -
tetracosanoyl-CoA transport, lipid particle-cytoplasm | tetracosanoyl-CoA [lipid particle] <-> tetracosanoyl-CoA [cytoplasm] | several | - | - | -
tetracosanoyl-CoA transport | tetracosanoyl-CoA [cytoplasm] <-> tetracosanoyl-CoA [endoplasmic reticulum] | several | - | - | -
fatty acyl-CoA transport via ABC system (C24:0) | ATP [cytoplasm] + H2O [cytoplasm] + tetracosanoyl-CoA [cytoplasm] -> ADP [cytoplasm] + H+ [cytoplasm] + phosphate [cytoplasm] + tetracosanoyl-CoA [peroxisome] | several | - | PXA2 and PXA1 | -
tetracosanoyl-CoA transport | tetracosanoyl-CoA [cytoplasm] <-> tetracosanoyl-CoA [endoplasmic reticulum membrane] | several | - | - | -
tetracosanoyl-CoA transport | tetracosanoyl-CoA [cell envelope] <-> tetracosanoyl-CoA [cytoplasm] | several | - | - | -
hexacosanoyl-CoA transport, lipid particle-cytoplasm | hexacosanoyl-CoA [lipid particle] <-> hexacosanoyl-CoA [cytoplasm] | several | - | - | -
hexacosanoyl-CoA transport | hexacosanoyl-CoA [cytoplasm] <-> hexacosanoyl-CoA [endoplasmic reticulum] | several | - | - | -
fatty acyl-CoA transport via ABC system (C26:0) | ATP [cytoplasm] + H2O [cytoplasm] + hexacosanoyl-CoA [cytoplasm] -> ADP [cytoplasm] + H+ [cytoplasm] + hexacosanoyl-CoA [peroxisome] + phosphate [cytoplasm] | several | - | PXA2 and PXA1 | -
hexacosanoyl-CoA transport | hexacosanoyl-CoA [cytoplasm] <-> hexacosanoyl-CoA [endoplasmic reticulum membrane] | several | - | - | -
hexacosanoyl-CoA transport | hexacosanoyl-CoA [cell envelope] <-> hexacosanoyl-CoA [cytoplasm] | several | - | - | -
ATP transport | ATP [cytoplasm] <-> ATP [cell envelope] | several | - | - | -
ADP transport | ADP [cytoplasm] <-> ADP [cell envelope] | several | - | - | -
H+ transport | H+ [cytoplasm] <-> H+ [cell envelope] | several | - | - | -
H2O transport | H2O [cytoplasm] <-> H2O [cell envelope] | several | - | - | -
phosphate transport | phosphate [cytoplasm] <-> phosphate [cell envelope] | several | - | - | -
icosanoyl-CoA transport | icosanoyl-CoA [cell envelope] <-> icosanoyl-CoA [cytoplasm] | several | - | - | -
fatty acyl-CoA transport via ABC system (C20:0) | ATP [cytoplasm] + H2O [cytoplasm] + icosanoyl-CoA [cytoplasm] -> ADP [cytoplasm] + H+ [cytoplasm] + icosanoyl-CoA [peroxisome] + phosphate [cytoplasm] | several | - | PXA2 and PXA1 | -
icosanoyl-CoA transport | icosanoyl-CoA [cytoplasm] <-> icosanoyl-CoA [endoplasmic reticulum membrane] | several | - | - | -
H2O transport | H2O [cytoplasm] <-> H2O [vacuolar membrane] | several | - | - | -
phosphate transport | phosphate [cytoplasm] <-> phosphate [vacuolar membrane] | several | - | SPONT or PHO91,PHO87 or PHO91,PHO87 | -
H+ transport | H+ [cytoplasm] <-> H+ [vacuolar membrane] | several | - | - | -
ATP transport | ATP [cytoplasm] <-> ATP [vacuolar membrane] | several | - | - | -
ADP transport | ADP [cytoplasm] <-> ADP [vacuolar membrane] | several | - | - | -
carbon dioxide transport | carbon dioxide [cytoplasm] <-> carbon dioxide [vacuolar membrane] | several | - | - | -